Category: Nucleotidyltransferase
Organism: Homo sapiens
Source: UniProt keyword, keyword

Members (106):
113, ART1, ART3, ART4, ART5, CDS1, CDS2, CGAS, CHRAC1, CMAS, COASY, CRPPA, DNTT, ERVK-10, ERVK-11, ERVK-18, ERVK-19, ERVK-25, ERVK-6, ERVK-7, ERVK-8, ERVK-9, FICD, FLAD1, FPGT, GALT, GDPGP1, GMPPB, HERVK, MAB21L1, MB21D2, MOCS3, MTPAP, NMNAT1, NMNAT2, NMNAT3, O00370, OAS1, OAS2, OAS3, PAPSS1, PAPSS2, PARP1, PARP10, PARP11, PARP12, PARP14, PARP15, PARP16, PARP2
PARP3, PARP4, PARP6, PARP8, PARP9, PCYT1A, PCYT1B, PCYT2, PNPT1, POLA1, POLB, POLD1, POLE, POLG, POLH, POLI, POLK, POLL, POLM, POLN, POLQ, POLR1A, POLR1B, POLR2A, POLR2B, POLR3A, POLR3B, POLRMT, PRIM1, PRIMPOL, REV1, REV3L, RNGTT, RPAP1, SELENOO, SIRT4, SIRT6, TAMM41, TENT4A, TENT4B, TENT5A, TENT5B, TENT5C, TENT5D, TERT, THG1L, TIPARP, TNKS, TNKS2, TRNT1
TUT1, TUT4, TUT7, UAP1, UAP1L1, UGP2